monorden
Bos taurus, Comparative Toxicogenomics Database, MeSH C035359

Monorden results in decreased phosphorylation of protein:
- NOS3 (PMID 16716906)

Interactions in context:
- [monorden results in increased abundance of sapropterin] which results in increased activity of NOS3 protein (PMID 16716906)
